MNXR197241: TRANS-RXN0-466.cp

Reaction: (E)-cinnamate [side 1] = (E)-cinnamate [side 2]
Mass and charge balanced. Transport between compartments.
Compounds:
- (E)-cinnamate (MNXM1371727; chebi:15669), C9H7O2, charge -1, SMILES O=C([O-])/C=C/C1=CC=CC=C1

The same reaction in each source database:
- MetaCyc TRANS-RXN0-466: trans-cinnamate [outside] => trans-cinnamate [inside]
- ModelSEED rxn29194 (TRANS-RXN0-466.cp): (E)-Cinnamate [inside] = (E)-Cinnamate [outside]
- VMH CINNMtex: trans-Cinnamate [extracellular] => trans-Cinnamate [periplasm]
